Organism: Homo sapiens
Source: CORUM
Cell line: U937cells
Purification: anti bait coimmunoprecipitation
Reference: PMID 2583099

Subunits (2):
- PLAU (plasminogen activator, urokinase): Urokinase-type plasminogen activator
- SERPINB2 (serpin family B member 2): Plasminogen activator inhibitor 2

Complex: PLAU-SERPINB2 complex
PAI-2 (SERPINB2 ) inhibits the receptor-bound uPA (PLAU) as well as the soluble form of uPA (PMID:2166055)
Synonyms: uPA-PAI2 complex
Functions: negative regulation of plasminogen activation; regulation of fibrinolysis
